A KEGG ortholog group

Reactions catalysed
  Ubiquinone + NADH + H+ + 4 H+ <=> Ubiquinol + NAD+ + 4 H+ (R11945)

Pathways
  Oxidative phosphorylation (map00190)
  Metabolic pathways (map01100)

Modules
  NAD(P)H:quinone oxidoreductase, chloroplasts and cyanobacteria (M00145)

Functional classification
  Enzymes > 7. Translocases > 7.1  Catalysing the translocation of protons > 7.1.1  Linked to oxidoreductase reactions > 7.1.1.2  NADH:ubiquinone reductase (H+-translocating)

The ortholog described above: NAD(P)H-quinone oxidoreductase subunit I
KEGG ortholog K05580
Symbol: ndhI
EC: 7.1.1.2

Genes in model organisms
  Arabidopsis thaliana (thale cress): ndhI
  Oryza sativa japonica (Japanese rice): ndhI
  Synechocystis sp. PCC 6803: ndhI

Cross-references
  COG: COG1143
  GO: 0008137
